# Putative type II secretion system protein M ( putative protein secretion protein for export M, gspM, UniProt P36678)

Organism: Escherichia coli K-12

## Function
Involved in a type II secretion system (T2SS, formerly general secretion pathway, GSP) for the export of proteins.

## Reactions it takes part in
Putative type II secretion system protein M => Putative type II secretion system protein M